Pathway figure: Research progress on the role of AGC kinase family in bladder cancer
Paper: Research progress on the role of AGC kinase family in bladder cancer. Peng Su, et al. Discov Oncol. 2026 Dec;17(NA). PMC12923714, F4
Text mining of the figure suggests these Homo sapiens genes: TNF, RAC1, TRAF2, TRAF6, PAK1, TLR4

Caption: Schematic representation of the MAPK/ERK signaling pathway(adapted from MedChemExpress)
